GPAM (Glycerol-3-phosphate acyltransferase 1, mitochondrial, Q9HCL2), Homo sapiens

Lipid metabolism enzyme curated in SwissLipids (SLP:000000094). Curated reactions: 6.

1. Fatty acyl-CoA + 1-acyl-sn-glycero-3-phospho-(1'-sn-glycerol) => 1,2-diacyl-sn-glycero-3-phospho-(1'-sn-glycerol) + CoA (RHEA:33204)
2. dodecanoyl-CoA + sn-glycerol 3-phosphate => CoA + 1-dodecanoyl-sn-glycero-3-phosphate (RHEA:35728)
3. hexadecanoyl-CoA + sn-glycerol 3-phosphate => 1-hexadecanoyl-sn-glycero-3-phosphate + CoA (RHEA:35724)
4. sn-glycerol 3-phosphate + octadecanoyl-CoA => 1-octadecanoyl-sn-glycero-3-phosphate + CoA (RHEA:37196)
5. (9Z)-octadecenoyl-CoA + sn-glycerol 3-phosphate => CoA + 1-(9Z-octadecenoyl)-sn-glycero-3-phosphate (RHEA:37200)
6. sn-glycerol 3-phosphate + (9Z,12Z)-octadecadienoyl-CoA => 1-(9Z,12Z-octadecadienoyl)-sn-glycero-3-phosphate + CoA (RHEA:37204)